pulcherrimin biosynthesis

Source: MetaCyc pathway diagram

Processes:
1. 2 an L-leucyl-[tRNALeu] => 2 H+ + cyclo(L-leucyl-L-leucyl) + 2 a tRNALeu
   catalysed by: YvmC
2. 6 a reduced ferredoxin [iron-sulfur] cluster + 3 O2 + 4 H+ + cyclo(L-leucyl-L-leucyl) => pulcherriminic acid + 4 H2O + 6 an oxidized ferredoxin [iron-sulfur] cluster
   catalysed by: CypX
3. 2 Fe3+ + pulcherriminic acid => pulcherrimin

Identifier: PWY8J2-20
